Pathway connecting rheumatoid arthritis and head and neck cancer
Overlapping genes connect rheumatoid arthritis and head and neck cancer: coincidence or shared immune pathophysiology?. Ran Wang, et al. Front Med (Lausanne). 2025;12(NA). PMC12213867, F4

Pathway connecting rheumatoid arthritis and head and neck cancer. Red edge indicates a negative association, green positive association, and black unknown association

Possible Homo sapiens genes, matched automatically to the figure's text: CXCL11, CYP2C19, RELA, CDC42, CTSK
